Methionine metabolism in an organism that the file does not name
Subsystem of OptFlux repository model iAP358, a genome-scale metabolic model of an organism that the file does not name. It holds 15 reactions.

reaction | equation | compartment | EC | gene rule | PMID
unk_20: unk | H2O + S-adenosyl-L-homocysteine <=> L-homocysteine + adenosine | cytoplasm | - | - | -
metE_1: metE | L-homocysteine + 5-methyltetrahydrofolate <=> L-methionine + tetrahydrofolate | cytoplasm | - | - | -
metK_1: metK | ATP + H2O + L-methionine => S-adenosyl-L-methionine + diphosphate + phosphate | cytoplasm | - | - | -
unk_24: unk | L-methionine + 4-methyl-2-oxopentanoate <=> L-leucine + 4-methylthio 2-oxobutyrate | cytoplasm | - | - | -
unk_25: unk | 3-methyl-2-oxopentanoate + L-methionine <=> 4-methylthio 2-oxobutyrate + L-isoleucine | cytoplasm | - | - | -
unk_26: unk | phenylpyruvate + L-methionine <=> 4-methylthio 2-oxobutyrate + L-phenylalanine | cytoplasm | - | - | -
unk_27: unk | L-methionine + 4-hydroxyphenylpyruvate <=> L-tyrosine + 4-methylthio 2-oxobutyrate | cytoplasm | - | - | -
unk_22: unk | 2-oxoglutarate + L-methionine <=> 4-methylthio 2-oxobutyrate + L-glutamate | cytoplasm | - | - | -
unk_23: unk | 4-methylthio 2-oxobutyrate => CO2 + methional | cytoplasm | - | - | -
unk_28: unk | indol-3-pyruvate + L-methionine <=> L-tryptophan + 4-methylthio 2-oxobutyrate | cytoplasm | - | - | -
unk_21: unk | H2O + L-methionine => methanethiol + NH3 + 2-oxobutanoate | cytoplasm | - | - | -
metA_1: metA | L-homoserine + succinyl-CoA <=> coenzyme A + O-succinyl-L-homoserine | cytoplasm | - | - | -
metB2_1: metB2 | O-succinyl-L-homoserine + L-cysteine <=> succinate + cystathionine | cytoplasm | - | - | -
metB1_1: metB1 | O-succinyl-L-homoserine + L-cysteine <=> succinate + cystathionine | cytoplasm | - | - | -
metC_1: metC | H2O + cystathionine => pyruvate + L-homocysteine + NH3 | cytoplasm | - | - | -